abraa (ZFIN:ZDB-GENE-120730-1)
Organism: Danio rerio
Type: Gene Ontology causal activity model

Annotated activities:
- abraa acts causally upstream of or within heart development [PMID 22815879]
- abraa acts causally upstream of or within blood circulation [PMID 22815879]